Puromycin
Gallus gallus, Comparative Toxicogenomics Database, MeSH D011691

Interactions in context:
- Puromycin inhibits the reaction [oxophenylarsine results in increased expression of HMOX1 mRNA] (PMID 11768235)
